# BTRC (beta-transducin repeat containing E3 ubiquitin protein ligase)

Organism: Homo sapiens
Source: CollecTRI2
Regulator class: candidate transcription cofactor
Content: signed links from curated resources and from text mining of abstracts (ExTRI2); counts in brackets are statements of an increase or a decrease

Activated targets (37):
- GRM1 (glutamate metabotropic receptor 1): ExTRI2; PMID 25299066
- PTEN (phosphatase and tensin homolog): ExTRI2; PMID 24657926
- CREB3L3 (cAMP responsive element binding protein 3 like 3): ExTRI2; PMID 26108621
- MMP9 (matrix metallopeptidase 9): ExTRI2 (2 up, 1 down); PMID 29650964, 36199080, 17543481
- KCNA3 (potassium voltage-gated channel subfamily A member 3): ExTRI2; PMID 33038663
- BMP2 (bone morphogenetic protein 2): ExTRI2; PMID 23032104
- STRA8 (stimulated by retinoic acid 8): ExTRI2; PMID 28982686
- HIF1A (hypoxia inducible factor 1 subunit alpha): ExTRI2 (2 up, 0 down); PMID 30488478
- FBXW4 (F-box and WD repeat domain containing 4): ExTRI2; PMID 16691619
- SMURF1 (SMAD specific E3 ubiquitin protein ligase 1): ExTRI2; PMID 28063214
- SNAI2 (snail family transcriptional repressor 2): ExTRI2; PMID 33718034
- FGF2 (fibroblast growth factor 2): ExTRI2; PMID 18977400
- KRAS (KRas proto-oncogene, GTPase): ExTRI2; PMID 35305671
- ICAM1 (intercellular adhesion molecule 1): ExTRI2 (2 up, 0 down); PMID 27476970, 29650964
- MAP3K7 (mitogen-activated protein kinase kinase kinase 7): ExTRI2; PMID 22851693
- GCLC (glutamate-cysteine ligase catalytic subunit): ExTRI2; PMID 35839629
- PRAP1 (proline rich acidic protein 1): ExTRI2; PMID 29650964
- DNMT1 (DNA methyltransferase 1): ExTRI2; PMID 25420499
- CELF6 (CUGBP Elav-like family member 6): ExTRI2; PMID 31534127
- IL6 (interleukin 6): ExTRI2 (2 up, 0 down); PMID 30266897
- NOS2 (nitric oxide synthase 2): ExTRI2; PMID 12595462
- CCL2 (C-C motif chemokine ligand 2): ExTRI2; PMID 29650964
- HMOX1 (heme oxygenase 1): ExTRI2 (2 up, 0 down); PMID 35839629, 26461277
- CHEK1 (checkpoint kinase 1): ExTRI2; PMID 16885022, 30428154
- RELA (RELA proto-oncogene, NF-kB subunit): ExTRI2; PMID 38075198
- BAX (BCL2 associated X, apoptosis regulator): ExTRI2 (2 up, 0 down); PMID 28867437
- PPP3CA (protein phosphatase 3 catalytic subunit alpha): ExTRI2; PMID 37286119
- NQO1 (NAD(P)H quinone dehydrogenase 1): ExTRI2 (2 up, 0 down); PMID 35839629, 26461277
- AOX1 (aldehyde oxidase 1): ExTRI2; PMID 35839629
- MTOR (mechanistic target of rapamycin kinase): ExTRI2; PMID 22017875
- TNF (tumor necrosis factor): ExTRI2; PMID 29650964
- ATF4 (activating transcription factor 4): ExTRI2 (3 up, 2 down); PMID 16219772, 14561767, 18256147, 11238952, 18052253
- IFNA1 (interferon alpha 1): ExTRI2; PMID 29167802, 19694545
- NFKBIA (NFKB inhibitor alpha): ExTRI2 (4 up, 3 down); PMID 20638939, 17569795, 14561767, 26520111, 19109186, 18256147, 23415865, 17676996 and 7 more
- SMAD3 (SMAD family member 3): ExTRI2; PMID 19297328
- MAD2L1 (mitotic arrest deficient 2 like 1): ExTRI2 (2 up, 0 down); PMID 18354482
- VCAM1 (vascular cell adhesion molecule 1): ExTRI2; PMID 29650964

Repressed targets (96):
- ADAM10 (ADAM metallopeptidase domain 10): ExTRI2; PMID 21854868
- ADAM17 (ADAM metallopeptidase domain 17): ExTRI2; PMID 22705645
- AHR (aryl hydrocarbon receptor): ExTRI2 (0 up, 2 down); PMID 20140206
- AKT1 (AKT serine/threonine kinase 1): ExTRI2; PMID 22017876
- AR (androgen receptor): ExTRI2; PMID 29700003
- ARID1A (AT-rich interaction domain 1A): ExTRI2; PMID 31210753
- BGLAP (bone gamma-carboxyglutamate protein): ExTRI2; PMID 15377660
- BMI1 (BMI1 proto-oncogene, polycomb ring finger): ExTRI2; PMID 21577051, 21430439
- BORA (BORA aurora kinase A activator): ExTRI2 (0 up, 3 down); PMID 19390576, 18378770
- BST2 (bone marrow stromal cell antigen 2): ExTRI2 (0 up, 4 down); PMID 22524179, 19478868, 30347660, 19515779, 20386718
- CASP3 (caspase 3): ExTRI2 (0 up, 3 down); PMID 17217622, 30031111
- CAT (catalase): ExTRI2; PMID 37866161
- CCNA2 (cyclin A2): ExTRI2; PMID 12791266
- CCNB1 (cyclin B1): ExTRI2; PMID 26474281
- CCND1 (cyclin D1): ExTRI2; PMID 18650423
- CD274 (CD274 molecule): ExTRI2 (0 up, 2 down); PMID 31316145
- CD4 (CD4 molecule): ExTRI2; PMID 22524179, 30347660
- CDC25A (cell division cycle 25A): ExTRI2 (1 up, 5 down); PMID 15536641, 17569795, 18256147, 17676996, 15845771, 30180991, 14752276, 20053685 and 3 more
- CDC25B (cell division cycle 25B): ExTRI2; PMID 17599046, 21051950, 15845771
- CDH1 (cadherin 1): ExTRI2 (0 up, 3 down); PMID 32758717, 20009572, 26474281
- CDH2 (cadherin 2): ExTRI2; PMID 32758717
- CDK2 (cyclin dependent kinase 2): ExTRI2 (0 up, 2 down); PMID 14681206, 15173007
- CDKN1B (cyclin dependent kinase inhibitor 1B): ExTRI2; PMID 26474281
- CLSPN (claspin): ExTRI2 (0 up, 2 down); PMID 31362447, 16934469, 16885022
- CPEB1 (cytoplasmic polyadenylation element binding protein 1): ExTRI2; PMID 26456073
- CTNNB1 (catenin beta 1): ExTRI2 (13 up, 19 down); PMID 19297328, 29058646, 20503246, 18372914, 25311538, 29341469, 21106215, 16849322 and 24 more
- DEPTOR (DEP domain containing MTOR interacting protein): ExTRI2 (0 up, 3 down); PMID 22017876, 22454292
- DLG5 (discs large MAGUK scaffold protein 5): ExTRI2 (0 up, 2 down); PMID 31787846
- EEF2K (eukaryotic elongation factor 2 kinase): ExTRI2; PMID 29050305
- EIF2AK2 (eukaryotic translation initiation factor 2 alpha kinase 2): ExTRI2; PMID 27122577
- ELAVL1 (ELAV like RNA binding protein 1): ExTRI2; PMID 33219221, 23115237
- FANCM (FA complementation group M): ExTRI2; PMID 19270156
- FBXO5 (F-box protein 5): ExTRI2 (1 up, 1 down); PMID 17676996, 18256147, 15148369, 17159919
- FGD3 (FYVE, RhoGEF and PH domain containing 3): ExTRI2; PMID 18363964
- FN1 (fibronectin 1): ExTRI2 (1 up, 2 down); PMID 16757476
- FNIP2 (folliculin interacting protein 2): ExTRI2; PMID 28039480
- FOXO3 (forkhead box O3): ExTRI2 (0 up, 3 down); PMID 21911455, 20625400
- GHR (growth hormone receptor): ExTRI2; PMID 21347402, 22034227, 17500058, 22433856
- GLI1 (GLI family zinc finger 1): ExTRI2 (1 up, 3 down); PMID 25632159, 28562331, 31278361
- GLI2 (GLI family zinc finger 2): ExTRI2 (1 up, 2 down); PMID 30683315, 34990616, 16651270
- HLTF (helicase like transcription factor): ExTRI2; PMID 36822623
- HNRNPD (heterogeneous nuclear ribonucleoprotein D): ExTRI2 (0 up, 2 down); PMID 23530064
- IFNAR1 (interferon alpha and beta receptor subunit 1): ExTRI2 (1 up, 1 down); PMID 15337770, 17873516, 21173164
- KDR (kinase insert domain receptor): ExTRI2 (1 up, 1 down); PMID 26935904
- LCMT1 (leucine carboxyl methyltransferase 1): ExTRI2; PMID 37644036
- LPCAT1 (lysophosphatidylcholine acyltransferase 1): ExTRI2 (2 up, 2 down); PMID 21068446
- LPIN1 (lipin 1): ExTRI2 (0 up, 3 down); PMID 28483528, 28049764
- MAP3K5 (mitogen-activated protein kinase kinase kinase 5): ExTRI2; PMID 30031111
- MCAM (melanoma cell adhesion molecule): ExTRI2; PMID 26004137
- MDM2 (MDM2 proto-oncogene): ExTRI2 (0 up, 3 down); PMID 27023610, 21317463, 20708156
- MMP11 (matrix metallopeptidase 11): ExTRI2; PMID 15536641
- MMP2 (matrix metallopeptidase 2): ExTRI2; PMID 36199080
- MTSS1 (MTSS I-BAR domain containing 1): ExTRI2; PMID 24318128
- MXI1 (MAX interactor 1, dimerization protein): ExTRI2; PMID 29507620
- MYC (MYC proto-oncogene, bHLH transcription factor): ExTRI2 (0 up, 4 down); PMID 36846904, 16510874, 35530152
- NEDD4 (NEDD4 E3 ubiquitin protein ligase): ExTRI2; PMID 24657926
- NFE2L2 (NFE2 like bZIP transcription factor 2): ExTRI2 (1 up, 9 down); PMID 36829224, 26122708, 35728768, 35839629, 34421346, 26551701, 22964642, 22751928 and 8 more
- NFE2L3 (NFE2 like bZIP transcription factor 3): ExTRI2; PMID 28970512
- NFKB1 (nuclear factor kappa B subunit 1): ExTRI2; PMID 17569795
- NLRP3 (NLR family pyrin domain containing 3): ExTRI2 (1 up, 1 down); PMID 37348673, 38075198
- NRF1 (nuclear respiratory factor 1): ExTRI2; PMID 21911472
- NUP62 (nucleoporin 62): ExTRI2; PMID 36822623
- OGT (O-linked N-acetylglucosamine (GlcNAc) transferase): ExTRI2; PMID 24788415
- PALM2AKAP2 (PALM2 and AKAP2 fusion): ExTRI2; PMID 37873169
- PDCD4 (programmed cell death 4): ExTRI2; PMID 17053147
- PER2 (period circadian regulator 2): ExTRI2 (0 up, 2 down); PMID 19106159, 18782782
- PHF10 (PHD finger protein 10): ExTRI2; PMID 28717195
- PHGDH (phosphoglycerate dehydrogenase): ExTRI2; PMID 36512632
- PHLPP1 (PH domain and leucine rich repeat protein phosphatase 1): ExTRI2; PMID 19797085, 22426999
- PKD2 (polycystin 2, transient receptor potential cation channel): ExTRI2; PMID 17636028
- PLK4 (polo like kinase 4): ExTRI2; PMID 24184099, 20516151, 19084407, 33758078
- PMAIP1 (phorbol-12-myristate-13-acetate-induced protein 1): ExTRI2; PMID 35561756
- PNPLA2 (patatin like domain 2, triacylglycerol lipase): ExTRI2; PMID 37873692
- PPP1R15B (protein phosphatase 1 regulatory subunit 15B): ExTRI2; PMID 26091241
- PRKD1 (protein kinase D1): ExTRI2 (0 up, 2 down); PMID 30619291
- PRLR (prolactin receptor): ExTRI2 (0 up, 3 down); PMID 15082796, 35248054, 18316598, 19276348
- PSMC4 (proteasome 26S subunit, ATPase 4): ExTRI2; PMID 21911472
- PTTG1 (PTTG1 regulator of sister chromatid separation, securin): ExTRI2 (0 up, 3 down); PMID 18460583, 18977400
- RCAN1 (regulator of calcineurin 1): ExTRI2 (0 up, 2 down); PMID 18575781, 25546086
- SIRT1 (sirtuin 1): ExTRI2; PMID 25541949
- SKP2 (S-phase kinase associated protein 2): ExTRI2; PMID 23071779
- SNAI1 (snail family transcriptional repressor 1): ExTRI2 (2 up, 7 down); PMID 32781057, 15917668, 26497204, 33718034, 26085158, 31209060, 19955572, 31142514 and 3 more
- STAT1 (signal transducer and activator of transcription 1): ExTRI2; PMID 18378670
- STK3 (serine/threonine kinase 3): ExTRI2; PMID 36044955
- TCF4 (transcription factor 4): ExTRI2; PMID 25311538
- TIAM1 (TIAM Rac1 associated GEF 1): ExTRI2 (0 up, 2 down); PMID 24737324, 25124033
- TP53 (tumor protein p53): ExTRI2 (1 up, 1 down); PMID 32428701, 26003292, 20708156, 21317463
- TRIB2 (tribbles pseudokinase 2): ExTRI2; PMID 24211582
- TWIST1 (twist family bHLH transcription factor 1): ExTRI2 (1 up, 4 down); PMID 23375009, 28346424, 34461141, 30918246, 26905590
- UHRF1 (ubiquitin like with PHD and ring finger domains 1): ExTRI2; PMID 23297342, 27489107
- USP33 (ubiquitin specific peptidase 33): ExTRI2 (0 up, 2 down); PMID 28506875
- USP37 (ubiquitin specific peptidase 37): ExTRI2 (0 up, 2 down); PMID 23027877
- VIM (vimentin): ExTRI2 (0 up, 2 down); PMID 36199080, 32758717
- WEE1 (WEE1 G2 checkpoint kinase): ExTRI2; PMID 17569795
- YAP1 (Yes1 associated transcriptional regulator): ExTRI2 (0 up, 5 down); PMID 20048001, 32661222, 29366444, 29091762, 32382019, 30833665, 25122798
- ZC3H12A (zinc finger CCCH-type containing 12A): ExTRI2; PMID 34636324

Targets with no sign in the literature, given a negative sign by the database's default rules (27):
- AURKA (aurora kinase A): ExTRI2; PMID 19706760
- CCNF (cyclin F): ExTRI2; PMID 30257202
- CDK1 (cyclin dependent kinase 1): ExTRI2; PMID 28855742
- CDK6 (cyclin dependent kinase 6): ExTRI2; PMID 33219221
- CLOCK (clock circadian regulator): ExTRI2; PMID 15917222
- CYLD (CYLD lysine 63 deubiquitinase): ExTRI2; PMID 26706287
- DCTN6 (dynactin subunit 6): ExTRI2; PMID 17569795
- DLG1 (discs large MAGUK scaffold protein 1): ExTRI2; PMID 12902344
- EPOR (erythropoietin receptor): ExTRI2; PMID 17327410
- ERBIN (erbb2 interacting protein): ExTRI2; PMID 26056141
- ESR1 (estrogen receptor 1): ExTRI2; PMID 26363225
- EZH2 (enhancer of zeste 2 polycomb repressive complex 2 subunit): ExTRI2; PMID 24469040
- FGD1 (FYVE, RhoGEF and PH domain containing 1): ExTRI2; PMID 15743413
- FGF23 (fibroblast growth factor 23): ExTRI2; PMID 35509185
- HRAS (HRas proto-oncogene, GTPase): ExTRI2; PMID 19240121
- IGF1R (insulin like growth factor 1 receptor): ExTRI2; PMID 33219221
- LZTS2 (leucine zipper tumor suppressor 2): ExTRI2; PMID 33420362
- MGP (matrix Gla protein): ExTRI2; PMID 35509185
- NHEJ1 (non-homologous end joining factor 1): ExTRI2; PMID 27746407
- OIP5 (Opa interacting protein 5): ExTRI2; PMID 24269809
- PFKFB3 (6-phosphofructo-2-kinase/fructose-2,6-biphosphatase 3): ExTRI2; PMID 21402913, 22835215
- PLK1 (polo like kinase 1): ExTRI2; PMID 19706760
- PTBP1 (polypyrimidine tract binding protein 1): ExTRI2; PMID 34158864
- REST (RE1 silencing transcription factor): ExTRI2; PMID 18455121
- SLC38A1 (solute carrier family 38 member 1): ExTRI2; PMID 26439863
- STIL (STIL centriolar assembly protein): ExTRI2; PMID 29445034
- USP47 (ubiquitin specific peptidase 47): ExTRI2; PMID 19966869
